Ortholog: zinc finger protein 516
KEGG ortholog K22411
Symbol: ZNF516

Pathways
Thermogenesis (map04714)

Functional classification
KEGG Orthology (KO) > Brite Hierarchies > Protein families: genetic information processing > Transcription factors
Transcription factors > Eukaryotic type > Zinc finger > Cys2His2 others

Genes in model organisms
Homo sapiens (human): ZNF516
Mus musculus (house mouse): Zfp516
Rattus norvegicus (rat): Zfp516
Danio rerio (zebrafish): znf516

Cross-references
GO: 0033613

References
Dempersmier J et al. Cold-inducible Zfp516 activates UCP1 transcription to promote browning of white fat and development of brown fat. Mol Cell 57:235-46 (2015) doi:10.1016/j.molcel.2014.12.005
